nonanal
Bombyx mori, Comparative Toxicogenomics Database, MeSH C008664

Effects on cell and tissue processes:
- nonanal results in increased response to odorant, in Arthropod Antennae (PMID 10667991)
